Pathway: protein lipoylation via endogenous pathway
Organism: Christiangramia forsetii (strain DSM 17595 / CGMCC 1.15422 / KT0803) (Gramella forsetii)

Class: Protein modification

Sub-pathway: protein N(6)-(lipoyl)lysine from octanoyl-[acyl-carrier-protein]
Step 1 of 2: Octanoyltransferase, gene lipB (GFO_2925), UniProt A0M5H7, EC 2.3.1.181
  octanoyl-[ACP] + L-lysyl-[protein] = N(6)-octanoyl-L-lysyl-[protein] + holo-[ACP] + H(+) [RHEA:17665]
  Location: Cytoplasm
  Evidence for the pathway: by sequence model
Step 2 of 2: Lipoyl synthase, gene lipA (GFO_2703), UniProt A0M4W4, EC 2.8.1.8
  [[Fe-S] cluster scaffold protein carrying a second [4Fe-4S](2+) cluster] + N(6)-octanoyl-L-lysyl-[protein] + 2 oxidized [2Fe-2S]-[ferredoxin] + 2 S-adenosyl-L-methionine + 4 H(+) = [[Fe-S] cluster scaffold protein] + N(6)-[(R)-dihydrolipoyl]-L-lysyl-[protein] + 4 Fe(3+) + 2 hydrogen sulfide + 2 5'-deoxyadenosine + 2 L-methionine + 2 reduced [2Fe-2S]-[ferredoxin] [RHEA:16585]
  Cofactors: [4Fe-4S] cluster
  Location: Cytoplasm
  Evidence for the pathway: by sequence model
